PCDHA6 (protocadherin alpha 6)
Signalling relations curated in SPIKE. Organism: Homo sapiens.

Interacts with: CRK [PMID 17474147]; AHSA1 [PMID 17474147]